Regulon: Cobalamin regulon
Species: Vibrio angustum S14
Database: RegPrecise 3
Biological process: Cobalamin biosynthesis
Effector: Adenosylcobalamin
Regulator family: RF00174
Regulog: Cobalamin - Vibrionales
Regulator type: RNA regulatory element
Size: 1 genes in 1 operons
Method: comparative genomics reconstruction; positions are relative to the first gene's start codon

Regulated operons:
- btuB. Element: AGCATCTGCCCTGCG... at -272 (score 56.3). Genes: btuB (VAS14_23134): Outer membrane vitamin B12 receptor BtuB.
